L-aspartate(89)-[ribosomal protein uS12]-hydrogen (cpd42003) in ModelSEED biochemistry

Consumed in:
- S-Adenosyl-L-methionine + L-aspartate(89)-[ribosomal protein uS12]-hydrogen + [sulfur carrier]-SH <=> S-Adenosyl-homocysteine + H+ + L-aspartate(89)-[ribosomal protein uS12]-methanesulfate + [sulfur carrier]-H (rxn50603)
- 2 S-Adenosyl-L-methionine + Donor-H2 + L-aspartate(89)-[ribosomal protein uS12]-hydrogen + [sulfur carrier]-SH <=> S-Adenosyl-homocysteine + L-Methionine + 2 H+ + 5'-Deoxyadenosine + Sulfur-Acceptors + 3-methylsulfanyl-L-aspartate(89)-[ribosomal protein uS12]-hydrogen + [sulfur carrier]-H (rxn50604)